Sorbitan laurate (INN)
KEGG drug D05894
Also called: Sorbitan monolaurate (NF); Span 20 (TN)

[Properties]
Formula: C18H34O6
Exact mass: 346.2355
Mol weight: 346.46

[Efficacy]
Pharmaceutic aid (surfactant)

[Cross-references]
CAS: 1338-39-2
PubChem: 47207555
LigandBox: D05894
NIKKAJI: J230.960B
